acetamide
Rattus norvegicus, Comparative Toxicogenomics Database, MeSH C030686

Acetamide results in increased expression of mRNA:
- 6430548M08Rikl, 9530082P21Rikl, A3galt2, Aaas, Aatk, Abca13, Abcb1b, Abcc1, Abcc3, Abcc5, Abcc9, Abcg1, Abcg3l3, Abcg4, Abhd8, Abi3, Abr, Acap1, Ace, Ache, Acmsd, Acot1, Acot13, Acot2, Acot3, Acot4, Acot9, Acp5, Acsm2, Acss1, Actb, Actc1, Actg2, Actl7a, Actl7b, Actn1, Actrt3, Acvrl1, Ada, Adam19, Adam1a, Adam23, Adam28, Adamts1, Adamts14, Adamts2, Adamts3, Adamts7, Adamtsl5, Adap1, Adar, Adcy4, Adcy5, Adcy7, Adcyap1r1, Adgre4, Adgre5, Adgrf3, Adgrf5, Adgrg2, Adgrg5, Adh1c, Adh6a, Adm, Adora1, Adora2a, Adora2b, Adrb1, Adrb2, Afap1l1, Aff3, Agap1, Agap2, Agpat1, Agpat4, Agtpbp1, Aida, Aif1, Ajuba, Akap3, Akna, Akr1b1, Akr1b15, Akr1c19, Akr7a3, Aldh1a1, Aldh1a3, Aldh1a7, Aldh3b1, Aldoa, Alox5, Alox5ap, Aloxe3, Alpl, Amigo3, Amz1, Angptl6, Angptl8, Ank3, Ankef1, Ankrd10, Ankrd13d, Ankrd33b, Ano1, Ano6, Anpep, Antxr1, Anxa13, Anxa2, Anxa3, Anxa4, Anxa5, Anxa7, Anxa8, Aoah, Aoc1, Ap1m2, Ap3m2, Apaf1, Apba1, Apbb1ip, Apc2, Apoa1, Apobec1, Apobec3, Apobr, Apol9a, App, Aqp5, Aqp7, Arhgap10, Arhgap11a, Arhgap15, Arhgap17, Arhgap22, Arhgap25, Arhgap27, Arhgap28, Arhgap30, Arhgap31, Arhgap4, Arhgap45, Arhgap9, Arhgdib, Arhgef16, Arhgef2, Arhgef25, Arhgef39, Arhgef6, Arl11 (PMID 31881176)
- Arl4c, Arl4d, Arl5c, Armc3, Arpp21, Arrb1, Arrb2, Arsb, Arsj, Art4, Arvcf, Asah1, Asah2, Ascl3, Asf1b, Asmt, Aspa, Aspm, Atad2, Atf3, Atg16l2, Atg9b, Atp10a, Atp13a2, Atp1a3, Atp1b1, Atp5if1, Atp6v1c2, Atp7a, Aurka, Aurkb, Axl, B3galnt1, B3gnt7, B4galt5, B4galt6, Baiap2l2, Bak1, Bank1, Bard1, Basp1, Batf, Bax, Bbc3, Bcat1, Bcl11b, Bcl2, Bcl2a1, Bdp1, Bend6, Bex2, Bex3, Bfsp1, Bgn, Bhlha15, Bicc1, Bicd2, Bicdl1, Bin2, Birc3, Birc5, Blnk, Bloc1s2, Bmp10, Bmp2, Bmp5, Bmper, Bok, Bora, Brca1, Brca2, Brsk1, Bst1, Bst2, Btbd10, Btg3, Btk, Bub1, Bub1b, C13h1orf21, C1h11orf24, C1qa, C1qb, C1qc, C1qtnf1, C1qtnf6, C2cd5, C3ar1, C4b, C5ar1, C5h1orf159, Ca11, Ca13, Ca9, Cachd1, Cacna1c, Cacna2d1, Cacna2d3, Cadm3, Calcrl, Calhm2, Calhm6, Camk2b, Camk2d, Camkmt, Cand2, Capg, Capn1, Capn2, Capn5, Capn9, Ca2, Card9, Carmil1, Carmil3, Caskin1, Casp1, Casp12, Casp4, Casp7, Casp8, Catsperg, Cbarp, Cbfa2t3, Ccdc102a, Ccdc120, Ccdc146, Ccdc163, Ccdc181, Ccdc34, Ccdc61, Ccdc68, Ccdc69, Ccdc77, Ccdc82, Cchcr1, Ccl12, Ccl2, Ccl21, Ccl3, Ccl4, Ccl5, Ccl7, Ccn1, Ccn2, Ccna2, Ccnb1, Ccnb2, Ccnd1, Ccnd2 (PMID 31881176)
- Ccne1, Ccne2, Ccnf, Ccng1, Ccr1, Ccr5, Ccr7, Ccrl2, Cd163, Cd180, Cd2, Cd200r1, Cd24, Cd244, Cd247, Cd27, Cd276, Cd300a, Cd300c2, Cd300e, Cd300lb, Cd300le, Cd37, Cd38, Cd3d, Cd3e, Cd3g, Cd4, Cd44, Cd46, Cd47, Cd48, Cd5, Cd53, Cd6, Cd63, Cd68, Cd69, Cd7, Cd72, Cd74, Cd83, Cd84, Cd86, Cd8a, Cd8b, Cd9, Cd93, Cdc14a, Cdc20, Cdc25b, Cdc25c, Cdc42ep2, Cdc42ep5, Cdc45, Cdc6, Cdc7, Cdca2, Cdca3, Cdca5, Cdca7, Cdca7l, Cdca8, Cdcp1, Cdh3, Cdh5, Cdhr5, Cdk1, Cdkl1, Cdkl2, Cdkl3, Cdkn1a, Cdkn1c, Cdkn2b, Cdkn2c, Cdkn3, Cdr2, Cds1, Cdt1, Cdyl2, Ceacam16, Cebpe, Celf5, Cenpa, Cenpf, Cenpi, Cenpk, Cenpm, Cenpn, Cenpq, Cenps, Cenpt, Cenpu, Cenpw, Cep112, Cep20, Cep295, Cep41, Cep55, Cep57l1, Cerk, Cers5, Ces2a, Cfap157, Cfap52, Cfap95, Cfl1, Cftr, Cgref1, Ch25h, Chaf1b, Chek2, Chkb, Ckb, Chml, Chpf, Chrna2, Chst12, Chst14, Chst15, Chsy1, Chtf18, Cib2, Cidea, Ciita, Cimap1b, Cit, Ckap2, Ckap4, Cks2, Clcf1, Clcn6, Cldn4, Cldn6, Clec12a, Clec14a, Clec4a, Clec4a1, Clec4a2, Clec4a3, Clec7a, Clic1, Clic2, Clic5, Clip2, Clmp, Cln6, Clspn, Clstn1, Cmklr1, Cmpk2 (PMID 31881176)
- Cmtm3, Cmtm7, Cnksr1, Cnp, Cnr2, Cntfr, Cntln, Cntrob, Col11a2, Col14a1, Col17a1, Col27a1, Col3a1, Col4a1, Col5a1, Col5a2, Col5a3, Col6a2, Comtd1, Coro1a, Coro6, Coro7, Cotl1, Cpeb1, Cpm, Cpne2, Cpne7, Cpt1b, Cpxm1, Cpz, Cr1l, Creb5, Crip1, Crlf2, Crlf3, Cryab, Cryba4, Csad, Csf1, Csf1r, Csf2ra, Csf2rb, Csf3r, Csgalnact1, Csnk1e, Cspg4, Cspg4b, Csrnp3, Cst7, Cstpp1, Ctbp2, Ctla2a, Ctrc, Ctsb, Ctse, Ctsk, Ctss, Ctsz, Cttnbp2nl, Cuedc1, Cuedc2, Cx3cr1, Cxadr, Cxcl10, Cxcl16, Cxcl17, Cxcr3, Cxcr4, Cyb5r1, Cyba, Cybb, Cyfip2, Cygb, Cyp26a1, Cyp26b1, Cyp2c22, Cyp2c24, Cyp2e1, Cyp3a62, Cyp4f17, Cyp4f37, Cyren, Cyria, Cyrib, Cyth4, Cytip, Dab2, Dagla, Daxx, Dbndd2, Dbnl, Dcaf15, Dcakd, Dcbld2, Dcdc2a, Dck, Dclk1, Dcn, Dctd, Dctn1, Dctpp1, Ddah2, Ddias, Ddit3, Ddit4, Ddr1, Ddx39a, Def6, Dennd2c, Dennd2d, Depdc1, Depdc1b, Dgkg, Dhrs9, Dhx35, Dhx58, Diaph3, Dio3, Disc1, Disp1, Dkkl1, Dlgap1, Dlgap5, Dmbt1, Dnah1, Dnai7, Dnajc17, Dnase1l3, Dnmt1, Dnmt3a, Doc2a, Doc2g, Dock6, Dok1, Dok2, Dok3, Dok4, Donson, Dpep2, Dpf1, Dpp7, Dpysl2, Dpysl3, Dqx1, Dram1, Drc3, Dscc1, Dse, Dsel, Dsn1 (PMID 31881176)
- Dusp18, Dusp2, Dusp29, Dusp8, Dut, Dync1h1, Dync2i2, Dynll1, Dynlt1, Dyrk3, Dysf, Dzip1l, E2f1, E2f7, Ebi3, Ece2, Ecm1, Ect2, Edn1, Ednra, Ednrb, Eeig2, Efcab11, Efemp2, Efna2, Efs, Egln3, Egr2, Ehbp1l1, Ehd2, Ehd4, Eif4e3, Elf4, Elk3, Ell3, Elmo1, Elmo2, Eln, Emb, Eme1, Emilin1, Eml1, Eml2, Emp1, Emp2, Emp3, Enc1, Enpp3, Enpp4, Enpp5, Epb41l3, Epcip, Epha10, Ephx1, Epor, Epsti1, Ercc6l, Eri2, Erich6, Esam, Esm1, Espl1, Espnl, Etnk1, Ets1, Etv1, Etv4, Etv5, Etv6, Evi2a, Evi2b, Evl, Exo1, Exoc4, Eya2, Ezr, F2r, F8, Faap20, Faap24, Fabp4, Fads3, Fam110a, Fam111a, Siral2, Fam131b, Fam167a, Fam25a, Fam3c, Fam43a, Fam53b, Fam72a, Sack1d, Sack1h, Fam89a, Fanca, Fancb, Fancd2, Far1, Fas, Faslg, Fat1, Fbln1, Fbn1, Fbp2, Fbxl8, Fbxo27, Fbxo36, Fbxo39, Fbxo48, Fbxo5, Fbxw17, Fcer1g, Fcgr1a, Fcgr2b, Fcgr3a, Fchsd1, Fcnb, Fcrl2, Fen1, Fermt3, Fes, Ffar2, Fgd2, Fgd3, Fgd6, Fgl2, Fgr, Fhdc1, Fhl2, Fhl3, Fhod1, Fignl1, Fkbp10, Fkbp5, Fli1, Flii, Flna, Flrt3, Flvcr2, Fmnl1, Fmo4, Fnbp1, Folr2, Foxm1, Foxn4, Frem1, Frmd4a, Frmd8, Fry (PMID 31881176)
- Fscn1, Fscn3, Fst, Fus, Fut4, Fut7, Fxyd2, Fxyd3, Fxyd5, Fxyd6, Fyb1, Fyn, G2e3, G6pc3, G6pd, Gab2, Gabbr2, Gabrr2, Gadd45b, Gale, Galnt3, Galnt6, Galnt7, Gapdh, Gar1, Garem2, Gas7, Gask1b, Gata4, Gbp2, Gbp4, Gbp5, Gca, Gcfc2, Gcnt1, Gdf15, Gdf2, Gfap, Gfi1, Ggt1, Ggt7, Ggta1, Gimap4, Gimap5, Gimap7, Gimap8, Gimap9, Gins1, Gins2, Gins3, Gins4, Gipc2, Gipr, Gja1, Glipr1, Glrx, Gls, Gmds, Gmip, Gmnn, Gna13, Gna15, Gnai1, Gnai2, Gnb4, Gng2, Gng8, Gngt2, Gnpda1, Gnpda2, Golm2, Gpa33, Gpc2, Gpc3, Gpnmb, Gpr132, Gpr137b, Gpr160, Gpr171, Gpr174, Gpr18, Gpr183, Gpr19, Gpr31, Gpr34, Gpr35, Gpr39, Gpr65, Gpr68, Gpr88, Gpsm3, Gpx2, Gpx3, Gramd1b, Grb10, Gria3, Grik5, Grin3b, Grk3, Grk5, Grn, Gstm1, Gstm3, Gstp1, Gtf2e1, Gtf2f1, Gtse1, Gucy2c, Gzma, Gzmb, Gzmk, Gzmm, H19, H1f1, H1f5, H2az1, H2bc14, H2bc8, H3c10, H4c8, Hacd4, Hand2, Hap1, Hapln3, Haus4, Haus7, Haus8, Hbe1, Hbegf, Hcar1, Hcfc1, Hck, Hcls1, Hcst, Hdac9, Hdgfl3, Hebp2, Helz2, Henmt1, Heph, Herc3, Heyl, Hgf, Hhip, Hip1, Hip1r, Hist1h2an, Hist1h2bo, Hist3h2ba, Hivep1 (PMID 31881176)
- Hivep2, Hjurp, Hk1, Hk2, Hk3, Hltf, Hlx, Hmcn1, Hmga1, Hmgb2, Hmgn2, Hmgn3, Hmmr, Hmox1, Hnrnpa1, Hopx, Hormad2, Hoxb4, Hoxb5, Hpcal1, Hps1, Hrk, Hsdl2, Hsh2d, Hspb1, Hspbap1, Htra4, Ica1, Icam1, Icam2, Icos, Id1, Id2, Id3, Idh2, Ier3, Ier5, Ifi27l2a, Ifi44, Ifi47, Ifit2, Ifit3, Ifitm1, Ifitm2, Ifitm3, Ifngr1, Ift122, Ift172, Ift56, Igf1r, Igfbp3, Igfbp7, Igsf1, Igsf3, Igsf6, Igsf8, Igsf9, Igtp, Ikbke, Ikzf1, Ikzf3, Il10ra, Il10rb, Il12rb1, Il17b, Il17rd, Il18, Il18bp, Il21r, Il22ra1, Il2ra, Il2rb, Il2rg, Il3ra, Ildr1, Impdh1, Incenp, Inhbb, Inka2, Inpp1, Inpp5d, Inppl1, Ints12, Ipcef1, Iqcf3, Iqgap1, Iqgap3, Irf4, Irf5, Irf7, Irf8, Irf9, Irgm, Isg15, Isg20, Isyna1, Itga4, Itga6, Itga8, Itgad, Itgal, Itgam, Itgb1bp2, Itgb2, Itgb3, Itgb3bp, Itgb4, Itgb7, Itk, Itpkb, Itpr3, Itpripl1, Itpripl2, Izumo1, Jak2, Jam2, Jam3, Jdp2, Josd2, Jpt1, Jun, Kank4, Kazn, Kcna3, Kcnab2, Kcne5, Kcnj14, Kcnj2, Kcnj8, Kcnj9, Kcnk13, Kcnk4, Kcnk5, Kcnn4, Kcnq3, Kcnt1, Kctd13, Kctd15, Kdelr3, Kdm4a, Kdm6b, Khdrbs3, Kiaa1328, Kif11, Kif12, Kif15, Kif18a, Kif18b, Kif19, Kif20a (PMID 31881176)
- Kif20b, Kif21b, Kif22, Kif23, Kif2c, Kif3a, Kif3c, Kif5a, Kif9, Kifc1, Kifc3, Klf2, Klf3, Klf4, Klf6, Klf7, Klhl29, Klhl6, Klhl8, Klra1, Klra17, Klra22, Klrb1f, Klrc2, Klrd1, Klre1, Klri1, Klri2, Klrk1, Kmt5a, Knl1, Knstrn, Kntc1, Kpna2, Krt18, Krt19, Krt20, Krt75, Krt8, Lad1, Lama5, Lamb3, Lamc2, Laptm5, Lat2, Lax1, Layn, Lbh, Lbr, Lck, Lcp1, Lcp2, Lctl, Lekr1, Lfng, Lgals2, Lgals3, Lgals3bp, Lgals5, Lgals9, Lgmn, Lhx2, Lhx4, Lif, Lig1, Lilra5, Lilrb4, Limk1, Limk2, Lims1, Liph, Lmna, Lmnb1, Lmnb2, Lmo2, Loxl1, Loxl2, Loxl3, Lpcat1, Lpcat2, Lpcat4, Lpl, Lpxn, Lrmda, Lrr1, Lrrc51, Lrrc75b, Lrrc8c, Lrrcc1, Lrrfip1, Lrrk1, Lrrk2, Lrrn3, Lrrn4cl, Lsm3, Lsp1, Lst1, Ltbp1, Ltbp3, Ltk, Ly49i5, Ly49s6, Ly6c, Ly6cl1, Ly6e, Ly86, Ly9, Ly96, Lyl1, Lypd1, Lyve1, Lzts2, Mab21l2, Mab21l4, Mad2l1, Madd, Magee1, Magohb, Mal, Mamdc4, Maml3, Man1c1, Map1a, Map1b, Map1lc3a, Map1s, Map3k1, Map3k6, Map3k9, Map4k1, Map4k4, Map6, Mapk15, Mapt, Marchf1, Marcks, Marco, Mark1, Mark2, Mastl, Matk, Mboat1, Mcm10, Mcm2, Mcm3, Mcm4, Mcm5, Mcm6, Mcm7, Mcm8 (PMID 31881176)
- Mcoln2, Mcoln3, Mdc1, Saxo6, Mdm2, Me2, Mef2b, Mefv, Melk, Metrn, Mex3b, Mfge8, Slc75a1, Mgarp, Mical1, Mif, Milr1, Mis18a, Mis18bp1, Misp, Mki67, Mks1, Mmd, Mmp11, Mmp12, Mmp13, Mmp15, Mmp16, Mmp2, Mmp20, Mmp7, Mms22l, Mnda, Mns1, Mob3a, Mok, Mov10, Mphosph6, Mr1, Mras, Mrc1, Mrc2, Ms4a4c, Ms4a7, Msantd3, Msl3l2, Msn, Msr1, Mst1r, Mtbp, Mthfd2, Mtmr11, Muc1, Musk, Mustn1, Mvb12b, Mvp, Mx1, Mx2, Mxd3, Myadm, Mybl1, Mybl2, Mybpc1, Mybpc3, Mybph, Myct1, Myef2, Myh10, Myh14, Myh7b, Myl6b, Myl9, Mylip, Myo1c, Myo1f, Myo1g, Myo5a, Myo7a, Myo7b, Myof, Mypn, N4bp1, Nacc1, Nap1l2, Nap1l3, Ncapd3, Nceh1, Ncf1, Ncf2, Ncf4, Nckap1l, Nckap5l, Ndc80, Nde1, Ndrg1, Necab2, Nectin4, Nedd9, Nefl, Neil2, Neil3, Nek2, Nek8, Nemp1, Nemp2, Nenf, Neurl1b, Neurl3, Nfatc2, Nfatc4, Nfkb2, Nfkbie, Nfya, Ngef, Ngfr, Ngp, Nhej1, Nid2, Nin, Nipal2, Nkd1, Nkd2, Nkg7, Nkr-p1c, Nlgn2, Nlgn3, Nlrc4, Nlrp1a, Nlrp3, Nme1, Nmi, Nnat, Nod2, Nol3, Nop58, Npdc1, Npl, Npr3, Nptx2, Nptxr, Nr1i3, Nr2f1, Nr4a1, Nr4a3, Nrg1, Nrg4, Nrip3, Nrm, Nrp1 (PMID 31881176)
- Nrp2, Nrros, Nrxn2, Nsd2, Nsl1, Nsmf, Nt5c3a, Ntn1, Ntng2, Nuf2, Numbl, Nup107, Nup205, Nup210, Nusap1, Oas1a, Oas1b, Oas1h, Oas1k, Oas2, Oas3, Oasl, Oasl2, Ogfr, Ogfrl1, Oit3, Olr1, Oma1, Opn3, Optc, Or6s1, Orai2, Orc1, Orc6, Orm1, Osbp2, Osbpl5, Osbpl6, Osm, Osmr, Otulinl, Oxct1, P2rx1, P2ry10, P2ry10b, P2ry12, P2ry13, P2ry14, P2ry4, P2ry6, P3h2, P3h4, Pacsin1, Pafah2, Pak1, Palb2, Pam, Papss1, Paqr6, Paqr8, Parp3, Parp9, Parpbp, Parvb, Parvg, Pask, Patz1, Pax8, Pbk, Pbx2, Pbx4, Pcdh12, Pcdhb20, Pcdhga10, Pcdhgc3, Pclaf, Pcna, Pcolce, Pcsk1, Pcyox1l, Pde2a, Pde3a, Pde4a, Pde6b, Pde7b, Pdgfa, Pdgfra, Pdgfrb, Pdia5, Pdk3, Pdlim1, Pdlim4, Pear1, Peg12, Perm1, Pfkfb3, Pfkp, Pgap4, Pglyrp1, Pgm2, Phactr1, Phactr2, Pheta2, Phf11, Phf11b, Phgdh, Phkg1, Phlda1, Phlda2, Phlda3, Phldb1, Pi16, Pias3, Piezo1, Pik3c2b, Pik3cd, Pik3r5, Pip4k2a, Pip4p2, Pir, Pitpnm1, Pkd2, Pkia, Pkib, Pkm, Pkmyt1, Pkn3, Pla1a, Pla2g2d, Pla2g4a, Pla2g7, Plaat3, Plaat5, Plac8, Plat, Plau, Plaur, Plcb2, Plcd1, Plcd4, Plcg2, Plcl1, Plcxd2, Pld3, Pld4, Plek, Plekha4, Plekhg1, Plekhg2, Plekhh2 (PMID 31881176)
- Plekhn1, Plekho1, Plekhs1, Plk1, Plk2, Plk4, Plk5, Pln, Plp2, Plpp2, Plppr2, Plscr1, Plscr2, Pltp, Plvap, Plxna3, Pmaip1, Pmf1, Pnldc1, Pnpla1, Poc1a, Podxl, Pola2, Pold1, Pold2, Pole, Pole2, Polm, Polq, Polr3g, Pou2f2, Pou2f3, Ppargc1a, Ppic, Ppl, Ppm1n, Ppp1r12b, Ppp1r15a, Ppp1r18, Ppp1r36, Ppp1r3d, Ppp1r9b, Ppp2r3b, Prag1, Prc1, Prcp, Prdm1, Prdm11, Prelp, Prex1, Prf1, Prim1, Prkaa1, Prkar2b, Prkcb, Prkcd, Prkch, Prkcq, Prkd2, Prkg1, Prmt2, Prnp, Procr, Prokr1, Prom1, Prpf38a, Prr11, Prr13, Prr15, Prr22, Prr7, Prrt1, Prss22, Prss23, Prss39, Prss8, Prtfdc1, Psat1, Psca, Psmb10, Psmb8, Psmb9, Psmc3ip, Psme2, Psrc1, Pstk, Pstpip1, Ptafr, Pter, Ptgdr2, Ptger1, Ptger2, Ptger4, Ptgs1, Pth1r, Ptk2b, Ptk7, Ptpn1, Ptpn18, Ptpn22, Ptpn6, Ptpn7, Ptprc, Ptprcap, Ptpre, Ptprh, Ptprm, Ptprn, Ptpro, Ptprv, Ptprz1, Pttg1, Pvr, Pwwp2b, Pycard, Pycr2, Pygb, Pygm, Qser1, Qsox1, Rab13, Rab19, Rab23, Rab31, Rab32, Rab3il1, Rab7b, Rab8b, Rac2, Racgap1, Rad18, Rad51, Rad51ap1, Rad54b, Rad54l, Rai2, Ralgds, Ramp1, Ramp3, Rap1gap, Rap1gap2, Rap2b, Rapgef2, Raph1, Rarg, Rarres1, Rasa3, Rasd1, Rasgrp1, Rasgrp2 (PMID 31881176)
- Rasgrp3, Rasl11b, Rassf1, Rassf2, Rassf4, Rassf5, Rassf8, Rbbp8, Rbl1, Rbm20, Rbm3, Rbm43, Rbms1, Rbp2, Rbp3, Rbp7, Rbpjl, Rcan3, Rcn1, Rcsd1, Rdh16, Rec8, Reck, Recql4, Reep1, Reep4, Reep5, Rell1, Reln, Relt, Rem1, Rem2, Renbp, Rexo5, Rfc3, Rfc4, Rftn1, Rfx5, Rgl1, Rgs1, Rgs10, Rgs14, Rgs19, Rgs2, Rgs4, Rhbdf2, Rhcg, Rhoc, Rhog, Rhoh, Rhov, Rhpn1, Rims2, Ripk3, Ripor1, Ripor2, Rnase10, Rnasel, Rnd1, Rnf145, Rnf150, Rnf19b, Rnft2, Robo2, Rpa2, Rpl37, Rps4x-ps13, Rps6ka2, Rps6ka3, Rragd, Rrm1, Rrm2, Rsad2, Rspo3, RT1-A1, RT1-A2, RT1-Ba, RT1-CE1, RT1-CE10, RT1-CE14, RT1-CE15, RT1-CE16, RT1-CE2, RT1-CE3, RT1-CE4, RT1-CE5, RT1-CE6, RT1-Da, RT1-DOa, RT1-M1-2, RT1-M2, RT1-M3-1, RT1-N3, RT1-O1, RT1-S2, RT1-S3, RT1-T24-1, RT1-T24-2, RT1-T24-3, Rtkn2, Rtn4, Runx2, Runx3, S100a10, S100a11, S100a6, S1pr2, S1pr3, S1pr4, S1pr5, Samd13, Samd15, Samd5, Samhd1, Samsn1, Sapcd2, Sash3, Sass6, Satb1, Scamp5, Scarf2, Scd2, Scin, Scmh1, Scpep1, Sct, Sctr, Sdad1, Sdc3, Sdcbp, Sdcbp2, Sec14l1, Sele, Sell, Selplg, Sema3a, Sema3b, Sema4c, Sema4d, Sema5a, Sema6d, Sema7a, Septin1, Septin11, Septin4, Septin6, Septin8, Serpinb1a, Serpinb6a, Serpinb6b (PMID 31881176)
- Serpinb8, Serpinb9, Serpine1, Serpine2, Serpinh1, Serpini1, Sesn3, Setd7, Setsip, Sfrp1, Sfxn3, Sfxn4, Sgcb, Sgk1, Sgo2, Sh2b2, Sh2d2a, Sh2d3c, Sh3bgrl3, Sh3bp4, Sh3kbp1, Sh3tc1, Shc2, Shisa3, Shisa5, Shtn1, Sidt1, Siglec1, Siglecf, Sipa1, Siva1, Ska1, Ska2, Ska3, Skap1, Skap2, Skp2, Sla, Slamf1, Slamf6, Slamf8, Slamf9, Slc10a2, Slc11a1, Slc12a6, Slc12a9, Slc15a3, Slc15a5, Slc16a3, Slc16a6, Slc1a3, Slc1a5, Slc20a1, Slc23a3, Slc23a4, Slc25a24, Slc25a27, Slc25a35, Slc25a4, Slc25a54, Slc27a3, Slc29a3, Slc2a6, Slc34a2, Slc35f2, Slc36a3, Slc37a2, Slc38a1, Slc39a10, Slc39a13, Slc39a5, Slc39a6, Slc3a2, Slc40a1, Slc41a3, Slc43a2, Slc44a2, Slc44a3, Slc49a3, Slc4a3, Slc4a5, Slc50a1, Slc52a3, Slc5a1, Slc5a9, Slc66a3, Slc6a6, Slc6a8, Slc7a15, Slc7a4, Slc7a6, Slc7a7, Slc7a8, Slc8a1, Slc9a7, Slco4a1, Slfn9, Slfn2, Slfn3, Smarca4, Smc2, Smc4, Smim22, Smim29, Smox, Smtn, Snn, Snph, Snrpa, Snrpa1, Snrpd1, Sntb1, Snx10, Snx12, Snx20, Soat1, Socs1, Socs4, Sod3, Sorl1, Sost, Sowahc, Sox17, Sox9, Sp100, Sp110, Sp140, Sp5, Spag5, Spag8, Sparcl1, Spata24, Spata33, Spata6, Spats2l, Spc25, Spdl1, Speg, Spi1, Spic, Spint1, Spire1, Spire2, Spmap2l, Spn, Spsb1, Spsb4, Sptan1, Sptlc2, Src (PMID 31881176)
- Srcin1, Srd5a3, Srgap2, Srgn, Sri, Srxn1, Ssbp4, Sspo, Sstr3, St14, St8sia1, St8sia4, St8sia6, Stambpl1, Stap1, Stard6, Stard8, Stat4, Steap2, Steap4, Sting1, Stk10, Stk17b, Stk32c, Stk39, Stmn1, Stom, Stoml1, Stpg4, Stx11, Stx3, Stxbp1, Stxbp5l, Styxl1, Styxl2, Sult6b1, Susd2, Suv39h1, Svop, Syde1, Syk, Syn1, Syngap1, Synj2, Synm, Synpo, Synpo2, Syt11, Syt15, Syt17, Sytl3, Tac4, Tacc1, Tacc3, Tacr1, Taf9b, Tagap, Tagln2, Taldo1, Tamalin, Tap1, Tapbp, Tasl, Tax1bp3, Tbc1d10c, Tbc1d19, Tbc1d8, Tbc1d9, Tbx21, Tbxas1, Tceal9, Tcf19, Tcf4, Tcirg1, Tcp11l1, Tdh, Tdp1, Tdrp, Tedc2, Tek, Tes, Tesmin, Tfec, Tgfb1, Tgfb2, Tgfbr3, Tgif1, Thbd, Thbs2, Them4, Themis2, Thnsl1, Ticam2, Tifab, Tigar, Timeless, Timp1, Timp3, Tinagl1, Tincr, Tjp2, Tjp3, Tk1, Tle4, Tlnrd1, Tlr1, Tlr10, Tlr2, Tlr3, Tlr4, Tlr5, Tlr6, Tlr7, Tlr8, Tm4sf19, Tm6sf1, Tmbim1, Tmcc2, Tmem106a, Tmem120a, Tmem138, Tmem150b, Tmem156, Tmem169, Tmem171, Tmem178a, Tmem179, Tmem184b, Tmem184c, Tmem229b, Tmem237, Tmem26, Tmem265, Tmem269, Tmem273, Tmem35b, Tmem41a, Tmem43, Tmem65, Tmem71, Tmem86a, Tmem88, Tmie, Tmprss2, Tmprss5, Tmsb10, Tmx2, Tnfaip6, Tnfaip8, Tnfaip8l2 (PMID 31881176)
- Tnfrsf10b, Tnfrsf12a, Tnfrsf14, Tnfrsf18, Tnfrsf21, Tnfrsf25, Tnfrsf8, Tnfsf10, Tnfsf12, Tnfsf13b, Tnik, Tnk1, Tnnc2, Tnnt1, Tns3, Tomm40l, Tonsl, Top2a, Tor4a, Tp53, Tp53i11, Tpbg, Tpm3, Tpm4, Tpx2, Traf3ip3, Trafd1, Traip, Trem1, Trem2, Trem3, Trerf1, Trex1, Trib2, Tril, Trim13, Trim21, Trim34, Trim5, Trim59, Trim6, Trim69, Trip13, Troap, Trpm2, Trps1, Trpv2, Tshr, Tsnaxip1, Tspan13, Tspan15, Tspan17, Tspan5, Tspan8, Tspo, Ttbk1, Ttc12, Ttk, Ttll10, Ttll3, Tuba1a, Tuba1b, Tuba3b, Tubb2a, Tubb2b, Tubb4b, Tubb5, Tubb6, Tube1, Tusc3, Twf2, Txk, Tymp, Tyms, Tyrobp, Uaca, Uba7, Ubash3b, Ubc, Ube2c, Ube2l6, Ube2s, Ube2t, Ubxn11, Ubxn2b, Ucp2, Ugcg, Ugt1a2, UGT1A6, Uhrf1, Unc13d, Unc5b, Unc93b1, Upp1, Usp11, Usp18, Usp43, Ust, Vasp, Vav1, Vav3, Vcam1, Veph1, Vil1, Vim, Vipr1, Vldlr, Vopp1, Vrk1, Vsig10, Vsig4, Vsir, Vsx2, Vwa7, Vxn, Was, Wasf2, Wdhd1, Wdr19, Wdr31, Wdr93, Wee1, Wfdc1, Wfdc6a, Wipf1, Wnt4, Wnt7a, Xcl1, Xkr4, Xkr5, Xrcc2, Ypel4, Ywhah, Zap70, Zbp1, Zbtb21, Zbtb32, Zc2hc1a, Zc2hc1c, Zc3h12c, Zc3h12d, Zcchc12, Zcchc2, Zdhhc13, Zdhhc2, Zeb2, Zfat, Zfp275, Zfp365, Zfp367 (PMID 31881176)
- Zfp40, Zfp423, Zfp57, Zfp583, Zfp608, Zfp703, Zfp710, Zfp955a, Zfpm2, Zmat3, Zmiz1, Zmynd10, Zmynd12, Zmynd15, Zwint (PMID 31881176)

Acetamide results in decreased expression of mRNA:
- A1bg, Aacs, Aadac, Aadat, Aagab, Aamdc, Aass, Abat, Abca5, Abca8a, Abcb10, Abcb11, Abcb7, Abcc2, Abcd3, Abhd14b, Abhd15, Abhd18, Abhd2, Abhd5, Abtb2, Acaa2, Acaca, Acacb, Acad10, Acad11, Acadl, Acads, Acadsb, Acadvl, Acat1, Acat2, Acbd4, Acly, Acot6, Acot7, Acox1, Acox3, Acsl1, Acsl5, Acsm1, Acsm3, Acsm5, Acss2, Acss3, Actl6b, Acvr1, Acvr1c, Acvr2a, Acy3, Acyp2, Adamts12, Adcy1, Add2, Adgrl2, Adh5, Adhfe1, Adi1, Adipor2, Adk, Adm2, Adra1b, Adtrp, Aen, Afg1l, Agt, Agxt, Agxt2, Ahcy, Ahi1, Ahsa2, Ak2, Ak4, Ak7, Akap5, Aknad1, Akr1b7, Akr1c12l1, Akr1c13, Akr1c14, Akr1c3l1, Akr1d1, Akr1e2, Akr7a2, Akt2, Alad, Alas2, Alb, Alcam, Aldh1l1, Aldh1l2, Aldh2, Aldh3a2, Aldh4a1, Aldh5a1, Aldh6a1, Aldh8a1, Aldob, Alg10, Alg11, Alg14, Alkbh5, Alox15, Amacr, Ambp, Amigo1, Amigo2, Amy1, Anapc11, Ang, Angptl3, Ankh, Ankrd27, Ankrd46, Aox1, Aox2, Ap1g1, Apba2, Apcs, Apeh, Api5, Aplp1, Apmap, Apoa2, Apoa4, Apoa5, Apob, Apoc1, Apoc2, Apoc3, Apoc4, Apoe, Apof, Apoh, Apom, Apon, Aqp9, Arfgef2, Arg1, Arhgap5, Arhgef37, Arl14, Arl3, Arl4a, Armc9, Arrdc3, As3mt, Ascc3, Asgr1, Asgr2, Asns (PMID 31881176)
- Aspdh, Aspg, Asrgl1, Ass1, Ate1, Atf2, Atf5, Atf6, Atl2, Atp13a3, Atp13a5, Atp2b1, Atp2c1, Atp5f1e, Atp5mc1, Atp5mc2, Atp5mf, Atp5mg, Atp5mk, Atp6v0e2, Atp7b, Atp8b1, Atrn, Atxn1, Atxn3, Auh, Avpr1a, Azgp1, Azin1, B3galt1, B3galt6, B4galt1, Baat, Bag2, Bag4, Bbox1, Bcan, Bche, Bckdha, Bcl2l13, Bcl6b, Bcs1l, Bdh1, Bdh2, Bend7, Bet1, Bicral, Bltp3b, Bmf, Bnip3, Bola1, Bola3, Bphl, Brcc3, Brpf3, Btbd9, Btg1, C10h5orf15, C1galt1, C1galt1c1, C1rl, C20h6orf89, C2cd2, C2cd2l, C2h4orf33, C3, C4bpa, C4bpb, C5h1orf210, C8a, C8b, C8g, C8h11orf71, C9, Ca3, Ca5a, Ca5b, Cabp1, Cabp5, Cacna1d, Cacna2d4, Cadm1, Cadm4, Cald1, Calml3, Camk1, Camk1d, Camk2n2, Ca1, Cars1, Cars2, Cast, Cat, Cav2, Cavin3, Cbln3, Cbr4, Cbs, Ccdc117, Ccdc126, Ccdc152, Ccdc28a, Ccdc28b, Ccl24, Ccl27, Ccn3, Ccnl2, Ccpg1, Cd164, Cd274, Cd302, Cd320, Cd36, Cdc37l1, Cdip1, Cdo1, Cds2, Cdv3, Ceacam20, Cela1, Celsr2, Cep85l, Ces1c, Ces1d, Ces1e, Ces2e, Cfap298, Cfb, Cfh, Cfhr1, Cfhr4, Cfi, Chac2, Chchd1, Chchd10, Chdh, Chi3l1, Chmp4c, Chpt1, Churc1, Cidec, Cisd1, Cldn14, Clk1, Clk4, Clmn, Clstn3, Clvs1, Clybl, Cmbl (PMID 31881176)
- Cmtm4, Cnbp, Cnnm2, Cnot6l, Coasy, Cog6, Col26a1, Colq, Comt, Coq10a, Coq10b, Coq8a, Coq9, Cox16, Cox7c, Cp, Cpa1, Mug6, Cpb2, Cpeb4, Cpne4, Cpq, Cps1, Cpt1a, Cpt2, Cradd, Crb3, Creb3l1, Creb3l2, Creb3l3, Crebl2, Creg1, Crem, Crls1, Crp, Cryba1, Crym, Csde1, Csnk1g1, Csnk2a1, Ctnnb1, Ctsc, Cul2, Cul4a, Cul5, Cutal, Cxcl1, Cyb5a, Cyb5b, Cyb5d2, Cyp1a2, Cyp27a1, Cyp2a2, Cyp2b3, Cyp2c11, Cyp2c13, Cyp2c23, Cyp2c6, Cyp2c7, Cyp2d1, Cyp2d2, Cyp2d3, Cyp2d5, Cyp2f4, Cyp2j4, Cyp2r1, Cyp2t1, Cyp39a1, Cyp3a2, Cyp3a9, Cyp4a8, Cyp4f4, Cyp4v3, Cyp51, Cyp8b1, D2hgdh, Dab1, Dab2ip, Dao, Dbi, Dcaf11, Dcaf17, Dcun1d4, Dcxr, Ddah1, Ddb2, Ddhd1, Ddx3x, Ddx3y, Ddx6, Decr1, Decr2, Depdc7, Depp1, Dgat2, Dhcr24, Dhrs4, Dhtkd1, Dhx33, Dio1, Dip2c, Dlat, Dld, Dlx1, Dmgdh, Dnaaf10, Dnaja1, Dnaja3, Dnajb1, Dnajb9, Dnajc12, Dnajc18, Dnajc19, Dnajc22, Dnajc28, Dnajc5, Dnase2b, Uox, Dock9, Dpm1, Dpp3, Dpt, Dpyd, Dpys, Dsc2, Dusp4, Ears2, Ebf4, Ebp, Ece1, Ech1, Echdc1, Echdc2, Eci1, Eci3, Eda, Edar, Edem1, Edem3, Eef1a1, Eef1b2, Efna1, Egfr, Ehhadh, Eif2ak1, Eif2s2, Eif3j, Eif4a2, Eif4b, Eif4ebp2, Eif4enif1 (PMID 31881176)
- Eif5, Elavl2, Elf3, Elmod3, Elovl2, Emc2, Emc6, Endog, Enpep, Enpp1, Enpp2, Entpd4, Entpd8, Epas1, Epb41l4b, Epha3, Epha7, Ephb6, Eprs1, Erbb3, Erc1, Erg28, Ergic2, Ern1, Errfi1, Esr1, Etfa, Etfb, Etfdh, Evi5, Exosc5, Extl1, Extl3, F10, F11, F12, F13b, F2, F2rl2, F3, F5, F7, F9, Fabp1, Fabp7, Fads1, Fads2, Fads6, Fah, Fahd1, Fahd2a, Fam120a, Fam13a, Fam168a, Fam168b, Fam185a, Fam204a, Mims1, Mims2, Fam241b, Fam8a1, Fam91a1, Fasn, Fbp1, Fbxl16, Fbxl17, Fbxl20, Fbxo32, Fbxo44, Fdft1, Fdps, Fdx1, Fdxr, Fech, Fem1a, Fetub, Fga, Fgb, Fgf11, Fgfr2, Fgfrl1, Fgg, Fgl1, Fh, Fitm2, Fkbp3, Fktn, Flnb, Flrt1, Fmc1, Fmo3, Fmo5, Fmod, Fn1, Fn3k, Fndc3a, Fndc3b, Fnip1, Fnip2, Foxa3, Foxk1, Foxn3, Fpgs, Fras1, Frk, Frmd6, Ftcd, Fto, Fuca2, Fut8, Fxyd1, Fyttd1, Fzd4, Fzd5, G3bp2, Gabarapl1, Gabarapl2, Galk1, Galm, Galnt4, Gamt, Gan, Gas6, Gatad2b, Gatd3a, Gbe1, Gc, Gcat, Gcdh, Gcgr, Gchfr, Gckr, Gcsh, Gde1, Gdnf, Gdpd1, Gfus, Ggct, Ghr, Gjb1, Gjb2, Gk, Glrx2, Glrx5, Gls2, Gltpd2, Glyat, Glyatl1, Glyatl2, Glyctk (PMID 31881176)
- Glyr1, Gmfb, Gna11, Gnat2, Gnb5, Gne, Gnl3, Gnl3l, Gnmt, Gnrh1, Golt1a, Gphn, Gpr146, Gprc5c, Gpt2, Gpx1, Gpx4, Gramd1c, Grhpr, Grin2a, Grpel1, Grpel2, Grtp1, Gsdme, Gsta1, Gsta2, Gstm7, Gsto1, Gstp3, Gstz1, Gtf2a1, Gtf3c4, Gucd1, Gucy1b2, Guf1, Gykl1, H6pd, Hacl1, Hadh, Hadha, Hadhb, Hagh, Hal, Hao1, Hao2, Has2, Hba-a3, Hbb-b1, Hcn3, Hddc2, Hdhd3, Hdhd5, Hebp1, Heca, Hemgn, Hgfac, Hibadh, Hif1a, Hif1an, Hipk3, Hmces, Hmgcl, Hmgcr, Hmgcs1, Hmgcs2, Hoga1, Hook1, Hpd, Hps3, Hs3st3b1, Hsd11b1, Hsd17b10, Hsd17b12, Hsd17b4, Hsd17b6, Hsd17b7, Hsd3b5, Hsd3b7, Hspa13, Hspa9, Hsph1, Hycc2, Iah1, Ide, Idh1, Idi1, Iffo2, Igbp1, Igf1, Igfals, Igfbp4, Il11ra1, Il13ra1, Il13ra2, Il17rb, Il1r1, Il1rap, Il1rn, Il33, Il36b, Il4r, Il6r, Hacl2, Impa2, Inhbc, Inhca, Inmt, Insig1, Insig2, Insr, Iqcb1, Drc9, Irf2, Irx1, Irx2, Irx4, Iscu, Islr, Isoc1, Itch, Itga7, Itih1, Itih4, Itpk1, Itpr2, Ivd, Ivns1abp, Iyd, Jade1, Jtb, Kcna7, Kcnab1, Kcnab3, Kcnd2, Kcnk2, Kcnn1, Kcnn2, Kcns3, Kctd21, Kel, Khk, Kif13b, Kif1b, Klf12, Klhdc1, Klhdc10, Klhdc8a, Klhdc8b, Klhl24, Klhl42 (PMID 31881176)
- Klkb1, Klrg1, Kmo, Krt10, Ky, Kyat1, Kyat3, Kynu, Lactb2, Lamtor2, Large1, Larp1b, Lcn12, Ldha, Ldhd, Ldlr, Ldlrad4, Leap2, Lepr, Lgr4, Lgsn, Lhx6, Lhx8, Lifr, Lin7a, Lingo4, Lipa, Lipc, Lman1, Lmbrd1, Lmbrd2, Lonp2, Lox, Lpar2, Lpgat1, Lrp1, Lrp6, Lrrc20, Lrrc56, Lss, Ltc4s, Lurap1l, Lynx1, Lypla1, Lzts1, Lzts3, Macrod1, Magt1, Malsu1, Man1a1, Man1a2, Man2a1, Man2b1, Manea, Map1lc3b, Map2k4, Map3k7cl, Map9, Mapk14, Mapk1ip1l, Mapk8ip1, Marchf6, Marchf7, Marveld3, Masp1, Mat1a, Mavs, Mblac2, Mccc1, Mccc2, Mcee, Mcemp1, Mcf2l, Mcrip2, Mctp2, Mcts1, Mdh1, Me3, Mecr, Med21, Med4, Met, Metap2, Mettl2a, Mettl9, Mfap3, Mfap3l, Mfn2, Mfsd2a, Mfsd4b2, Mfsd8, Mgat2, Mgat4b, Mgst1, Mgst2, Mical2, Micos13, Micu3, Mid1ip1, Mif4gd, Minpp1, Miox, Mir22, Mir290, Mir291a, Mir291b, Mir292, Mir293, Mir294, Mir3074, Mir3561, Mir3591, Mir802, Mirlet7b, Mis12, Mlc1, Mmd2, Mmp14, Mob1b, Mogat2, Morn2, Mpc2, Mpeg1, Mpped1, Mreg, Mrpl16, Mrpl20, Mrpl34, Mrpl42, Mrpl9, Mrps18c, Mrps21, Mrps24, Mrps26, Mrps33, Mrps9, Msh3, Msmo1, Msra, Msrb1, Msrb2, Mst1, Mt1a, Mt2, Mtch2, Mtdh, Mtf1, Mtfp1, Mtfr1, Mtfr1l (PMID 31881176)
- Mtmr14, Mtmr7, Mtpn, Mtr, Mturn, Mug1, Mug2, Mup4l1, Mvd, Mylk2, Myo10, Myo18a, Myorg, Hemk2, Naa11, Nadk2, Nars2, Nat14, Nat8, Nav2, Nav3, Naxe, Ncam2, Ncoa2, Ndst1, Ndufa2, Ndufa5, Ndufa6, Ndufb4, Ndufb5, Ndufb8, Ndufs2, Ndufs3, Ndufs5, Ndufv2, Nectin2, Nectin3, Nek6, Neurl2, Nfia, Nfib, Nfix, Nfkbiz, Nfx1, Nhlrc1, Nipal1, Nipsnap1, Nit2, Nkap, Nkiras1, Nlrp12, Nme3, Nmnat3, Nnmt, Nos1ap, Notum, Nox4, Npc1, Nphp1, Nploc4, Nqo1, Nr1i2, Nr2c2, Nr3c1, Nr3c2, Nrbf2, Nrep, Nrtn, Ns5atp4-ps3, Nsdhl, Nt5dc3, Ntf3, Ntpcr, Ntrk1, Nuak1, Nudt4, Nudt6, Nxnl2, Nxpe1, Nxt2, Oaf, Oat, Obp3, Ocel1, Ogdh, Ogdhl, Opa3, Or10j5, Ormdl3, Osbpl11, Osbpl8, Ostm1, Otc, Otub2, Otud4, P2ry1, P2ry2, Pafah1b3, Pah, Paics, Palm2akap2, Pald1, Pals1, Pals2, Pam16, Pank1, Pank3, Panx2, Papss2, Paqr3, Paqr9, Pard3b, Pax9, Pbld1, Pbx1, Pc, Pccb, Pcdh18, Pcdh7, Pclo, Pcmtd1, Pcmtd2, Pcsk6, Pcsk9, Pcyox1, Pcyt2, Pde3b, Pde4d, Pdhb, Pdhx, Pdia4, Pdk1, Pdk2, Pdp1, Pdpk1, Pds5a, Pdss2, Pdzrn3, Pecr, Peli2, Peli3, Pemt, Pepd, Pex19, Pex5, Pfdn5, Pfkm, Pepf, Pgap6, Pgd (PMID 31881176)
- Pgls, Pgpep1, Pgrmc2, Phaf1, Phb1, Phf10, Phkb, Phlpp1, Phyhd1, Pi4k2a, Pid1, Pigm, Pign, Pigp, Pigr, Pigx, Pigy, Pik3ap1, Pik3c2g, Pik3c3, Pink1, Pip4k2b, Pipox, Pkhd1l1, Pklr, Pkp3, Plcb1, Plekhb1, Plekhf1, Plekhh3, Plg, Plpp3, Plpp7, Plppr1, Pls1, Plxna2, Pm20d2, Pmpca, Pmvk, Pnpla5, Pnpla7, Pofut1, Poldip2, Polg, Polg2, Poll, Pomc, Pomgnt2, Pon1, Pon3, Pop5, Pp2d1, Ppa2, Ppara, Ppbp, Ppcs, Ppdpf, Ppip5k2, Ppm1f, Ppm1l, Ppox, Ppp1cb, Ppp1r3b, Ppp1r3c, Ppp2r3a, Ppp3ca, Ppp4r4, Prdx1, Prdx4, Prdx5, Prelid2, Prg4, Prkaa2, Prkacb, Prkce, Prkn, Prlr, Proc, Prodh1, Prodh2, Pros1, Proz, Prph, Prps2, Prr16, Prrg1, Prss32, Prss53, Prxl2a, Prxl2b, Prxl2c, Psen1, Psenen, Psmb4, Psmd10, Pstpip2, Ptch1, Ptger3, Ptgfr, Ptgr1, Ptgr3, Ptpn4, Ptpn9, Ptprf, Ptprg, Ptprs, Pts, Pxdc1, Pxmp2, Pxmp4, Pyroxd2, Pzp2, Qdpr, Rab11fip2, Rab14, Rab17, Rab18, Rab1b, Rab29, Rab34, Rab40b, Rab43, Ralgps2, Ranbp17, Rap2c, Rarres2, Rasef, Rbbp4, Rbm33, Rbm47, Rbm48, Rbp1, Rcbtb2, Rcl1, Rdh10, Rdh11, Rdh7, Rdm1, Rdx, Rec114, Reep3, Rell2, Ren, RGD1559600, RGD1562699, Rgs16, Rgs7, Rgs8, Rgs9bp, Rgsl2h (PMID 31881176)
- Rhbdd1, Rhd, Rida, Rimoc1, Ripk4, Rmdn1, Rmdn2, Rmdn3, Rnase4, Rnf115, Rnf13, Rnf130, Rnf141, Rnf144b, Rnf152, Rnf39, Rnf44, Rnls, Ro60, Rock1, Rogdi, Ror1, Rpa3, Rpl10, Rpl22, Rpl23, Rpl36al1, Rpl5, Rplp1, Rpp21, Rpph1, Rps14, Rps17, Rps2, Rps27, Rps7, Rrm2b, Rrn3, Rtn4rl2, Rundc3b, Rup2, Rwdd2b, Rxra, Rxylt1, S100a8, S100a9, S100g, S1pr1, Saa4, Samd11, Samd8, Sar1b, Saraf, Sardh, Sat2, Satb2, Sbno1, Sc5d, Scarb2, Scd, Sclt1, Scml4, Scp2, Scube3, Sdc2, Sdf2, Sdha, Sdhaf3, Sdhb, Sdr16c6, Sdr42e1, Sebox, Sec22a, Sec23a, Sec24a, Sec31b, Secisbp2l, Sel1l, Selenoo, Selenop, Selp, Sema4a, Senp2, Sepsecs, Serinc4, Serp1, Serpina11, Serpina3c, Serpina3m, Serpina3n, Serpina4, Serpina6, Serpinc1, Serpinf1, Sft2d2, Sfxn1, Sfxn2, Sgms1, Sgms2, Sgtb, Mnmip1, Sh3gl3, Shmt1, Shpk, Shroom2, Sigirr, Slc10a1, Slc12a2, Slc13a2, Slc16a12, Slc16a13, Slc16a2, Slc17a1, Slc17a2, Slc17a5, Slc19a2, Slc1a2, Slc1a6, Slc20a2, Slc22a1, Slc22a17, Slc22a23, Slc22a19, Slc22a25, Slc22a4, Slc22a8, Slc23a1, Slc24a2, Slc25a1, Slc25a16, Slc25a20, Slc25a21, Slc25a23, Slc25a47, Slc26a1, Slc27a2, Slc27a5, Slc29a4, Slc2a12, Slc2a5, Slc30a1, Slc30a10, Slc30a2, Slc33a1, Slc35a3, Slc35e2b, Slc35e4, Slc37a4, Slc38a2, Slc38a3 (PMID 31881176)
- Slc38a4, Slc38a7, Slc39a14, Slc39a8, Slc39a9, Slc41a2, Slc43a1, Slc44a1, Slc46a1, Slc46a3, Slc49a4, Slc4a1, Slc4a4, Slc4a7, Slc66a2, Slc6a12, Slc6a13, Slc6a9, Slc7a2, Slco1a1, Slco1b2, Slco2a1, Slco2b1, Slco3a1, Slco5a1, Slit2, Smco4, Smcr8, Smim1, Smim14, Smim26, Smlr1, Smoc1, Snai3, Snapin, Snca, Sntb2, Snx13, Snx30, Sod1, Sord, Spcs3, Sppl2a, Spr, Spred1, Spred2, Spryd7, Sptb, Sptbn2, Sptssa, Sqle, Srd5a1, Srebf1, Srebf2, Srms, Ss18l1, Sstr1, St3gal1, St3gal3, St6gal1, St7l, St8sia3, Stac3, Stag2, Stard10, Stard4, Stat3, Stat5b, Stc1, Stoml2, Stt3b, Stx17, Stx5, Stx7, Stxbp6, Sucla2, Suclg1, Suclg2, Sugct, Sult1c2a, Sult1c3, Sult2a1, Suox, Svip, Syce2, Syn2, Syngr1, Synrg, Sypl1, Syt3, Sytl5, Tars1, Tas1r1, Tbc1d5, Tbl1xr1, Tbx20, Tc2n, Tcaim, Tdo2, Tdrkh, Tec, Tenm2, Tent5c, Tert, Tex264, Tex36, Tfam, Tfb2m, Tfdp2, Tfr2, Tgfbr2, Tgoln2, Thbs4, Thrb, Thrsp, Thumpd1, Timm10b, Timm8a1, Timm8b, Timm9, Tkfc, Tkt, Tle2, Tm7sf2, Tmc3, Tmed5, Tmed7, Slc38a12, Tmem106b, NEWGENE_1311937, Tmem126b, Tmem135, Tmem144, Tmem14c, Tmem150a, Tmem168, Tmem170a, Tmem170b, Tmem178b, Tmem18, Tmem203, Tmem205, Tmem216, Tmem223, Tmem256, Cdc50a, Tmem33, Tmem38b, Tmem47, Tmem53 (PMID 31881176)
- Tmem70, Tmlhe, Tmprss6, Tmtc4, Tmx1, Tnfrsf11a, Tnfrsf1a, Tnni3, Tom1l2, Tomm70, Tp73, Tpst1, Tram1l1, Trhde, Trim2, Trim44, Tspan12, Tspan33, Tspyl1, Tst, Ttc19, Ttc39b, Ttc39c, Ttl, Ttpa, Ttr, Tug1, Tut4, Txndc15, Txnrd2, Txnrd3, Tyw1, Uap1l1, Ube2r2, Ufl1, Ugdh, Ugp2, Ugt1a1, Ugt2a3, Ugt2b, Ugt2b1, Ugt2b34, Ugt2b35, Ugt2b37, Uhmk1, Unc13a, Unc5a, Unc5d, Ung, Upb1, Upk1b, Uqcc2, Uqcrc2, Uqcrh, Uqcrq, Urah, Urod, Use1, Ush2a, Usp22, Usp24, Usp31, Usp48, Usp5, Slc22a28, Slc22a30, Utp15, Uxt, Vamp7, Vegfa, Vill, Vipr2, Vkorc1, Vmac, Vnn1, Vnn3, Vom2r44, Vtn, Vwce, Washc3, Wbp1l, Wdtc1, Wfdc15b, Wfdc3, Wwp1, Xk, Xpa, Xpnpep3, Xpot, Yap1, Yipf2, Ypel2, Chchd2l2, Zbtb38, Zbtb42, Zbtb7b, Zcchc24, Zdhhc14, Zdhhc20, Zdhhc23, Zfp354a, Zfp386, Zfp597, Zfp609, Zfp655, Zfp879, Zftraf1, Zhx3, Zkscan1, Zmpste24, Znrd1as1, Znrf2 (PMID 31881176)

Acetamide affects the expression of mRNA:
- Abca17, Aldh1b1, Ctsw, Cyp17a1, Cyp2c12, Dtx3l, Dusp16, Eif2ak2, Fkbp7, Gcnt3, Gpat2, Ifih1, Ifit1, Kcnn3, Mfsd12, Niban1, Nos1, Nrcam, Parp14, Phyh, Prrg4, Rasl10b, Rig1, RT1-Db2, Runx1, Shbg, Shc4, Slc7a1, Stat1, Sult2a6, Tox, Trib3, Zc3hav1, Znfx1 (PMID 31881176)

Acetamide results in increased expression of protein:
- Gpt, Mki67 (PMID 31881176)

Effects on cell and tissue processes:
- acetamide results in increased apoptotic process, in Liver, Hepatocytes (PMID 31881176)
- acetamide results in decreased triglyceride biosynthetic process, in Plasma (PMID 31881176)
